Reaction catalysed:
- a 3-oxo-5beta-steroid + A = a 3-oxo-Delta(4)-steroid + AH2
Rhea reactions: a 3-oxo-5beta-steroid + A = a 3-oxo-Delta(4)-steroid + AH2 (RHEA:24172)

This is EC 1.3.99.6, 3-oxo-5beta-steroid 4-dehydrogenase.
Other names: Delta(4)-3-ketosteroid 5-beta-reductase
Class: Oxidoreductases (EC 1.-.-.-) > Acting on the CH-CH group of donors (EC 1.3.-.-) > With other acceptors (EC 1.3.99.-)
